MNXR200869: reaction in the MetaNetX namespace

Reaction: NADH (MNXM10) + (4E,8E)-10-(4-hydroxy-6-methoxy-7-methyl-3-oxo-1,3-dihydro-2-benzofuran-5-yl)-3-oxo-4,8-dimethyldeca-4,8-dienoyl-CoA (MNXM1128980) + H(+) (MNXM1) = (4E,8E)-10-(4-hydroxy-6-methoxy-7-methyl-3-oxo-1,3-dihydro-2-benzofuran-5-yl)-(3R)-hydroxy-4,8-dimethyldeca-4,8-dienoyl-CoA (MNXM1128979) + NAD(+) (MNXM8)
Mass and charge balanced.

The same reaction in each source database:
- Rhea 67220: (4E,8E)-10-(4-hydroxy-6-methoxy-7-methyl-3-oxo-1,3-dihydro-2-benzofuran-5-yl)-(3R)-hydroxy-4,8-dimethyldeca-4,8-dienoyl-CoA + NAD(+) = (4E,8E)-10-(4-hydroxy-6-methoxy-7-methyl-3-oxo-1,3-dihydro-2-benzofuran-5-yl)-3-oxo-4,8-dimethyldeca-4,8-dienoyl-CoA + NADH + H(+)
